LPS lipid A biosynthesis in Bordetella avium (strain 197N)

Class: Bacterial outer membrane biogenesis

Member: Bifunctional protein GlmU, gene glmU (BAV3275), UniProt Q2KTX5, EC 2.7.7.23, 2.3.1.157
  alpha-D-glucosamine 1-phosphate + acetyl-CoA = N-acetyl-alpha-D-glucosamine 1-phosphate + CoA + H(+) [RHEA:13725]
  N-acetyl-alpha-D-glucosamine 1-phosphate + UTP + H(+) = UDP-N-acetyl-alpha-D-glucosamine + diphosphate [RHEA:13509]
  Cofactors: Mg(2+)
  Location: Cytoplasm
  Function: Catalyzes the last two sequential reactions in the de novo biosynthetic pathway for UDP-N-acetylglucosamine (UDP-GlcNAc). The C-terminal domain catalyzes the transfer of acetyl group from acetyl coenzyme A to glucosamine-1-phosphate (GlcN-1-P) to produce N-acetylglucosamine-1-phosphate (GlcNAc-1-P), which is converted into UDP-GlcNAc by the transfer of uridine 5-monophosphate (from uridine 5-triphosphate), a reaction catalyzed by the N-terminal domain.
  Evidence for the pathway: by sequence model
Member: Lipid-A-disaccharide synthase, gene lpxB (BAV1747), UniProt Q2L147, EC 2.4.1.182
  a lipid X + a UDP-2-N,3-O-bis[(3R)-3-hydroxyacyl]-alpha-D-glucosamine = a lipid A disaccharide + UDP + H(+) [RHEA:67828]
  Evidence for the pathway: by sequence model
Member: UDP-3-O-acylglucosamine N-acyltransferase, gene lpxD (BAV1744), UniProt Q2L151, EC 2.3.1.191
  a UDP-3-O-[(3R)-3-hydroxyacyl]-alpha-D-glucosamine + a (3R)-hydroxyacyl-[ACP] = a UDP-2-N,3-O-bis[(3R)-3-hydroxyacyl]-alpha-D-glucosamine + holo-[ACP] + H(+) [RHEA:53836]
  Function: Catalyzes the N-acylation of UDP-3-O-acylglucosamine using 3-hydroxyacyl-ACP as the acyl donor. Is involved in the biosynthesis of lipid A, a phosphorylated glycolipid that anchors the lipopolysaccharide to the outer membrane of the cell.
  Evidence for the pathway: by sequence model
